UMP biosynthesis via salvage pathway in Salmonella paratyphi C (strain RKS4594)

Class: Pyrimidine metabolism

Sub-pathway: UMP from uracil
Step 1 of 1: Uracil phosphoribosyltransferase, gene upp (SPC_1159), UniProt C0PYQ8, EC 2.4.2.9
  UMP + diphosphate = 5-phospho-alpha-D-ribose 1-diphosphate + uracil [RHEA:13017]
  Cofactors: Mg(2+)
  Regulation: Allosterically activated by GTP.
  Evidence for the pathway: by sequence model

Sub-pathway: UMP from uridine
Step 1 of 1: Uridine kinase, gene udk (SPC_1598), UniProt C0Q1G0, EC 2.7.1.48
  uridine + ATP = UMP + ADP + H(+) [RHEA:16825]
  cytidine + ATP = CMP + ADP + H(+) [RHEA:24674]
  Location: Cytoplasm
  Evidence for the pathway: by sequence model
